Enzyme: PKC
Species: Caenorhabditis elegans
Database: iPTMnet
Note: the organism is that of the substrates

Substrates (phosphorylation sites) (2):
- unc-18 (Acetylcholine regulator unc-18): S322 (UniProt); PMID 22593072
- num-1 (Numb-related protein 1;PID domain-containing protein): S17 (UniProt); S65 (UniProt); PMID 11134025
